Reaction: D-glucose (MNXM1364061) + N-hexadecanoylsphing-4-enine (MNXM1371309) = beta-D-glucosyl-(1<->1')-N-hexadecanoylsphing-4-enine (MNXM55041) + H2O (WATER)
Mass and charge balanced.

The same reaction in each source database:
- MetaCyc: beta-D-glucosyl-N-hexadecanoylsphingosine + H2O => N-hexadecanoylsphingosine + D-glucopyranose

Names: glucosylceramidase; glycosylceramidase
EC numbers: 3.2.1.45 (glucosylceramidase); 3.2.1.62 (glycosylceramidase)
Source identifiers: MetaCyc RXN-22895
MetaNetX MNXR199626
